Pathway figure: Mechanisms of growth and homeostasis in the Drosophila wing
Paper: Mechanisms of growth and homeostasis in the Drosophila wing. Ricardo M. Neto-Silva, et al. Annu Rev Cell Dev Biol. ;25:197-220. PMC2760035, F5
Candidate Drosophila melanogaster genes, from OCR of the figure and alias matching: Myc, rp, Rpi, hid

Caption: A) Interactions between neighboring cells in a growing epithelium allow mutual assessment of metabolic state. If no metabolic difference is detected between neighboring cells, all cells survive and reproduce to populate the tissue. Detection of a metabolic difference between neighboring cells leads to competition: the relatively more robust state of ‘winner’ cells (blue) gives them a growth advantage, but signals exchanged between the populations lead to death of their relatively less robust neighbors (‘loser’ cells, orange)B) A model of cell competition. We postulate that cells continually monitor their own metabolic state (effectively a measure of ribosome function) and that of their neighbors. This mutual sensing may be through the production of soluble factors by both cells that report ribosome function. Cells with lower levels of dMyc or Rp have reduced ribosome function (“losers”) and are sensed by neighbor cells with higher dMyc or Rp levels and thus higher ribosome function (“winners”). Winner cells relay a death signal to loser cells, which respond by activating the JNK stress pathway, induce expression of the proapoptotic factor Hid, and commit suicide. Winner cells are protected from these death signals by an unknown mechanism. Winner cells are stimulated to proliferate more in response to signals produced by dying loser cells (green arrow). The extracellular factors produced during cell competition can diffuse across the epithelium and modulate growth and cell survival decisions up to 10 cell diameters from the competitive boundary (A). Although JNK activity is induced in loser cells, it is not required for their death.
